Caption: (a) Upregulation of ALC, associated to β-oxidation of fatty acids, (b) NAD-induced pathway alterations and other alterations only induced by PC-3S cells. 3PG– 3-phoshogluconate, αKG– α-ketoglutarate, β-Ala– β-Alanine, ALC—acetyl L-carnitine, Asp—aspartate, CAT—Carnitine acetyltransferase, CoASH—reduced co-enzyme A, Cys-Gly—cysteinylglycine, DMG—Dimethylglycine, FA Acyl-Coa—fatty acid acyl-CoA, Hcy—homocysteine, Gly—glycine, GSH—glutathione reduced, Glu—glutamate, Met—methionine, OAA—oxaloacetate, PDH—pyruvate dehydrogenase, Pyr—pyruvate, ROS—reactive oxygen species, Ser—serine, Thr—threonine, RM—control HUVECs, VEGF—HUVECs treated with VEGF, S—HUVECs co-cultured with PC-3S. Peak area = Peak area×105 (A.U. per 106 cells).
Paper: Untargeted metabolomics reveals distinct metabolic reprogramming in endothelial cells co-cultured with CSC and non-CSC prostate cancer cell subpopulations. Anusha Jayaraman, et al. PLoS One. 2018;13(2):e0192175. PMC5821452, Fig 3
Pathway figure: metabolic reprogramming in endothelial cells co-cultured with CSC and non-CSC prostate cancer cell subpopulations.
